Signalling family: Signaling by Pleiotrophin
Organism: Homo sapiens
Source: CellPhoneDB v5

Ligand -> receptor pairs (+ joins subunits):
PTN -> PTPRZ1 (ligand-receptor; PMID 25644401)
PTN -> ALK (ligand-receptor)

Ligand-side genes: PTN (Pleiotrophin)
Receptor genes: ALK (ALK tyrosine kinase receptor); PTPRZ1 (Receptor-type tyrosine-protein phosphatase zeta)